Ligand: chiglitazar
Type: synthetic organic, approved drug

Targets:
- Peroxisome proliferator-activated receptor-α [PPARA] (agonist; pEC50 5.9; human; PMID 16751799)
- Peroxisome proliferator-activated receptor-γ [PPARG] (agonist; pEC50 7.1; human; PMID 16751799)